ZFPL1 (zinc finger protein-like 1)
Signalling relations curated in SPIKE. Organism: Homo sapiens.

- Interacts with: ATP5MF (IP) [PMID 16169070]